Csn2: innate immunity interactions
Curated in InnateDB. Organism: Mus musculus.

Csn2 interacts with Stat5a (physical association; Csn2 dna). chromatin immunoprecipitation assays, macrophage, bone marrow, PMID 18424709
Csn2 interacts with Stat5b (physical association; Csn2 dna). chromatin immunoprecipitation assays, macrophage, bone marrow, PMID 18424709